Organism: Brucella abortus (strain S19)

Member: Lipoprotein signal peptidase, gene lspA (BAbS19_I01400), UniProt B2S8E3, EC 3.4.23.36
  Release of signal peptides from bacterial membrane prolipoproteins. Hydrolyzes -Xaa-Yaa-Zaa-|-(S,diacylglyceryl)Cys-, in which Xaa is hydrophobic (preferably Leu), and Yaa (Ala or Ser) and Zaa (Gly or Ala) have small, neutral side chains.
  Location: Cell inner membrane; Multi-pass membrane protein
  Evidence for the pathway: by sequence model

Pathway: lipoprotein biosynthesis (signal peptide cleavage) (protein modification) in Brucella abortus (strain S19).
